Pathway figure: E2 and ER signaling pathway mediated
Paper: Potential of growth factors and steroid hormones from cell cultures to improve in vitro fertilization in bovine. Sri Mulyati, et al. Open Vet J. 2025 Sep;15(9). PMC12587835, F3
